The cholesterol biosynthesis pathway
Statin drugs to reduce breast cancer recurrence and mortality. Colin H. Beckwitt, et al. Breast Cancer Res. 2018;20:144. PMC6247616, F1

The cholesterol biosynthesis pathway. Statins block HMG-CoA reductase (HMGCR, shown in blue) to shut down the cholesterol biosynthetic pathway. In addition to cholesterol, other downstream mediators are affected, such as farnesyl pyrophosphate (FPP) and geranylgeranyl pyrophosphate (GGPP)
